Enzyme: methylcytosine dioxygenase
EC 1.14.11.80
Class: Oxidoreductases > Acting on paired donors, with incorporation or reduction of molecular oxygen > With 2-oxoglutarate as one donor, and incorporation of one atom of oxygen into each donor
Systematic name: 5-methylcytosine in DNA,2-oxoglutarate:oxygen oxidoreductase
Also called: TET1 (gene name); TET2 (gene name); TET3 (gene name)

Reaction:
- (1) 5-methylcytosine in DNA + 2-oxoglutarate + O2 = 5-hydroxymethylcytosine in DNA + succinate + CO2
- (2) 5-hydroxymethylcytosine in DNA + 2-oxoglutarate + O2 = 5-formylcytosine in DNA + succinate + CO2 + H2O
- (3) 5-formylcytosine in DNA + 2-oxoglutarate + O2 = 5-carboxycytosine in DNA + succinate + CO2

Reactions in KEGG:
- 5-Methylcytosine in DNA + 2-Oxoglutarate + Oxygen <=> 5-Hydroxymethylcytosine in DNA + Succinate + CO2 (R11030)
- 5-Hydroxymethylcytosine in DNA + 2-Oxoglutarate + Oxygen <=> 5-Formylcytosine in DNA + Succinate + CO2 + H2O (R13108)
- 5-Formylcytosine in DNA + 2-Oxoglutarate + Oxygen <=> 5-Carboxycytosine in DNA + Succinate + CO2 (R13109)

Substrates:
- 5-methylcytosine in DNA; 2-oxoglutarate; O2; 5-hydroxymethylcytosine in DNA; 5-formylcytosine in DNA

Products:
- 5-hydroxymethylcytosine in DNA; succinate; CO2; 5-formylcytosine in DNA; H2O; 5-carboxycytosine in DNA

Comment:
- The TET proteins mediate iterative oxidation of 5-methylcytosine in DNA (5mc) to 5-hydroxymethylcytosine (5hmC), 5-formylcytosine (5fC), and 5-carboxylcytosine (5caC). 5fC and 5caC are recognized by EC 3.2.2.29, thymine-DNA glycosylase (TDG), which excises them, leaving an apyrimidinic site. Coupled with the base excision repair (BER) pathway, these activities result in a cytosine demethylation pathway.

Orthologs:
- methylcytosine dioxygenase (TET1, K13097): human TET1
- methylcytosine dioxygenase TET2/3 (TET2_3, K24309): human TET3, TET2

History:
- EC 1.14.11.80 created 2022

References:
- Ito S et al. Role of Tet proteins in 5mC to 5hmC conversion, ES-cell self-renewal and inner cell mass specification. Nature 466:1129-33 (2010) PMID:20639862
- Ito S et al. Tet proteins can convert 5-methylcytosine to 5-formylcytosine and 5-carboxylcytosine. Science 333:1300-3 (2011) PMID:21778364
- He YF et al. Tet-mediated formation of 5-carboxylcytosine and its excision by TDG in mammalian DNA. Science 333:1303-7 (2011) PMID:21817016
- Maiti A and Drohat AC. Thymine DNA glycosylase can rapidly excise 5-formylcytosine and 5-carboxylcytosine: potential implications for active demethylation of CpG sites. J Biol Chem 286:35334-35338 (2011) PMID:21862836
- Zhang L et al. Thymine DNA glycosylase specifically recognizes 5-carboxylcytosine-modified DNA. Nat Chem Biol 8:328-30 (2012) PMID:22327402
